Innate immune response, activation
Key event 2255, AOP-Wiki

Level of organisation: Cellular
Organ: small intestine
Component: process immune system process (GO:0002376), action occurrence
Upstream events: Gluten reactive adaptive T-cells with antigen presenting cells, co-localization
Downstream events: Gluten-reactive CD4+ T cells, activation
Taxa (evidence): human (high)
Life stages: All life stages
Sex: Unspecific (high)

Part of:
- Gluten-driven immune activation leading to celiac disease in genetically predisposed individuals (AOP 524, as key event)

How it works:
An adaptive T and B cell response is only initiated after innate immune activation. While the exact nature of the agent causing innate immune activation remains unknown, it could involve exposure to viruses or bacteria, particularly when this occurs in the gastrointestinal tract, or exposure to environmental factors, such as gluten.
Certain infections may induce inflammation that promotes the activation of self-reactive B cells. Preexposure to IL-15, a cytokine upregulated in inflammatory and infectious conditions (Meresse et al., 2006; Fehniger et al., 2001), plays a key role in this process. IL-15 activates NK cells and intraepithelial lymphocytes (IELs) (CD8+ T cells), which become cytotoxic, damaging epithelial cells in the intestine. This epithelial damage allows gluten peptides to cross into the lamina propria, further perpetuating the immune response and inflammation.
Nilsen et al. (1998) hypothesized that a Th1-like profile, characterized by predominantly high levels of IFNγ, results from various types of intestinal immune responses. This was recently observed in studies following intestinal astrovirus infection (Molberg et al., 1998) and in cases of cow’s milk-sensitive enteropathy.
Additionally, infections can cause molecular mimicry, where pathogen-derived antigens resemble self-antigens. This can trigger an immune response that cross-reacts with the body’s own tissue, contributing to the development of autoimmune conditions such as celiac disease (Petersen et al., 2020).

How it is measured or detected:
Measured by biomarkers or functional tests. The assessment would focus on immune cell activation, cytokine production and pathogen recognition. Methods could include, flow cytometry, microscopy and staining, ELISA, RT-PC, oxidative burst assays, Toll-like receptor simuation assays.

Taxonomic applicability:
Homo sapiens

References:
-
Fehniger, T.A., and M.A. Caligiuri. (2001). Interleukin 15: biology and relevance to human disease. Blood. 97:14–32.
-
Meresse B, Curran SA, Ciszewski C, Orbelyan G, Setty M, Bhagat G, Lee L, Tretiakova M, Semrad C, Kistner E, Winchester RJ, Braud V, Lanier LL, Geraghty DE, Green PH, Guandalini S, Jabri B. (2006). Reprogramming of CTLs into natural killer-like cells in celiac disease. J Exp Med. 203:1343-1355.
-
Molberg Ø, Nilsen EM, Sollid LM, Scott H, Brandtzaeg P, Thorsby E, Lundin KEA. (1998). CD41 T-cells with specific reactivity against astrovirus isolated from normal human small intestine. Gastroenterology 114:115–122.
-
Nilsen EM, Jahnsen FL, Lundin KE, Johansen FE, Fausa O, Sollid LM, Jahnsen J, Scott H, Brandtzaeg P. (1998). Gluten induces an intestinal cytokine response strongly dominated by interferon gamma in patients with celiac disease. Gastroenterology. 115:551-563.
-
Petersen J, Ciacchi L, Tran MT, Loh KL, Kooy-Winkelaar Y, Croft NP, Hardy MY, Chen Z, McCluskey J, Anderson RP, Purcell AW, Tye-Din JA, Koning F, Reid HH, Rossjohn J. (2020). T cell receptor cross-reactivity between gliadin and bacterial peptides in celiac disease. Nat Struct Mol Biol. Jan;27(1):49-61. doi: 10.1038/s41594-019-0353-4.